Pathway: L-methionine biosynthesis via de novo pathway
Organism: Azotobacter vinelandii

Class: Amino-acid biosynthesis

Sub-pathway: L-homoserine from L-aspartate
Step 2 of 3: Aspartate-semialdehyde dehydrogenase, gene asd, UniProt P96198, EC 1.2.1.11
  L-aspartate 4-semialdehyde + phosphate + NADP(+) = 4-phospho-L-aspartate + NADPH + H(+) [RHEA:24284]
  Evidence for the pathway: by sequence model
